Pcdhb19
Organism: Mus musculus

Ligands in cell-cell communication lists:
- Pcdhb19: listed by CellChatDB v2, ConnectomeDB2025; PCDH signalling; cell-cell contact; PMID 35253643, 32694982, 25171406